Left side:
- dTDP-alpha-D-glucose [dTDP-α-D-glucose(2−)]: CHEBI:57477; formula C16H24N2O16P2, charge -2; SMILES Cc1cn([C@H]2C[C@H](O)[C@@H](COP(=O)([O-])OP(=O)([O-])O[C@H]3O[C@H](CO)[C@@H](O)[C@H](O)[C@H]3O)O2)c(=O)[nH]c1=O
- an N-acylsphing-4-enine [N-acylsphingosine]: CHEBI:52639; formula C19H36NO3R, charge 0; SMILES [1*]C(=O)N[C@@H](CO)[C@H](O)/C=C/CCCCCCCCCCCCC
Right side:
- a beta-D-glucosyl-(1<->1')-N-acylsphing-4-enine [β-D-glucosyl-N-acylsphingosine]: CHEBI:22801; formula C25H46NO8R, charge 0; SMILES *C(=O)N[C@@H](CO[C@@H]1O[C@H](CO)[C@@H](O)[C@H](O)[C@H]1O)[C@H](O)/C=C/CCCCCCCCCCCCC
- dTDP [dTDP(3−)]: CHEBI:58369; formula C10H13N2O11P2, charge -3; SMILES Cc1cn([C@H]2C[C@H](O)[C@@H](COP(=O)([O-])OP(=O)([O-])[O-])O2)c(=O)[nH]c1=O
- H(+) [hydron]: CHEBI:15378; formula H, charge 1; SMILES [H+]
Reaction SMILES (left to right): CC1=CN([C@H]2C[C@H](O)[C@@H](COP(=O)([O-])OP(=O)([O-])O[C@H]3O[C@H](CO)[C@@H](O)[C@H](O)[C@H]3O)O2)C(=O)NC1=O.[1*]C(=O)N[C@@H](CO)[C@H](O)/C=C/CCCCCCCCCCCCC>>*C(=O)N[C@@H](CO[C@@H]1O[C@H](CO)[C@@H](O)[C@H](O)[C@H]1O)[C@H](O)/C=C/CCCCCCCCCCCCC.CC1=CN([C@H]2C[C@H](O)[C@@H](COP(=O)([O-])OP(=O)([O-])[O-])O2)C(=O)NC1=O.[H+]
Status: approved, chemically balanced.

Literature: PMID:8567691

These participants make up RHEA:43372: dTDP-alpha-D-glucose + an N-acylsphing-4-enine = a beta-D-glucosyl-(1<->1')-N-acylsphing-4-enine + dTDP + H(+)
